Upstream and downstream targets of the PI3K/Akt signaling pathway
Critical Review on Anti-Obesity Effects of Anthocyanins Through PI3K/Akt Signaling Pathways. Nidesha Randeni, et al. Nutrients. 2025 Apr;17(7). PMC11990295, F3

Upstream and downstream targets of the PI3K/Akt signaling pathway. The activation of the PI3K/Akt signaling pathway is initiated by insulin binding to its receptor. Upon activation, insulin receptor substrates (IRS) stimulate PI3K, leading to the conversion of PIP2 to PIP3. PIP3 recruits and activates PDK1 and mTORC2, which phosphorylate Akt at T308 and S473, respectively. Activated Akt regulates multiple downstream targets, including AS160, GSK3, FOXO, and mTORC1

Automatic matches of the figure's words to Homo sapiens gene names (unchecked): FZD4, NMUR1, LPAR3, LGR6, MRGPRX3, MRGPRX4, GPR151, OXER1, GPRC6A, MRGPRX1, VN1R17P, GPR166P, GRM1, GRM2, GRM3, GRM4, GRM5, GRM6, GRM7, GRM8, CASR, GABBR1, GABBR2, GPR156, GPR158, GPR179, GPRC5A, GPRC5B, GPRC5C, GPRC5D, IARS1, IRS1, IRS2, IRS4, MAPKAP1, MTOR, RICTOR, MLST8, PDK1, PDPK1, AKT1, AKT2, AKT3, TBC1D4, GSK3A, GSK3B, FOXO1, FOXO3, FOXO4, FOXO6, RPTOR, SLC2A4
